Caption: HG stimulation induces upregulation of Orai1. Then, Orai1-mediated Ca2+ entry targets CnA to inhibit Drp1 phosphorylation at S637, inducing cardiac hypertrophy. Orai1-mediated Ca2+ entry also targets p-ERK1/2 to induce Drp1 phosphorylation at S616. Phosphorylation of Drp1 at S616 is increased, while phosphorylation of Drp1 at S637 is decreased, promoting mitochondrial fission and accelerating HG-induced cardiac hypertrophy. Inhibition of the Orai1–Drp1 signaling pathway could prevent cardiac hypertrophy induced by HG.
Paper: High glucose induces Drp1-mediated mitochondrial fission via the Orai1 calcium channel to participate in diabetic cardiomyocyte hypertrophy. Qing-Rui Wu, et al. Cell Death Dis. 2021 Feb;12(2):216. PMC7910592, F8
Pathway figure: High glucose induces Drp1-mediated mitochondrial fission via the Orai1 calcium channel to participate in diabetic cardiomyocyte hypertrophy
